clothianidin
Diabrotica virgifera, Comparative Toxicogenomics Database, MeSH C480342

Effects on cell and tissue processes:
- clothianidin results in decreased feeding behavior, in Digestive System (PMID 29575759)
